Reaction: Decahydro-2-naphthoic acid (MNXM11305) = 5,6,7,8-tetrahydro-2-naphthoic acid (MNXM3871)
Not balanced or not checked.
Compounds:
- Decahydro-2-naphthoic acid (MNXM11305; chebi:34667), C11H18O2, charge 0, SMILES O=C(O)C1CCC2CCCCC2C1
- 5,6,7,8-tetrahydro-2-naphthoic acid (MNXM3871; chebi:34447), C11H12O2, charge 0, SMILES O=C(O)C1=CC2=C(C=C1)CCCC2

The same reaction in each source database:
- KEGG: 5,6,7,8-Tetrahydro-2-naphthoic acid <=> Decahydro-2-naphthoic acid
- ModelSEED: 6 H+ + 5,6,7,8-Tetrahydro-2-naphthoic acid = Decahydro-2-naphthoic acid

Names: R06899

Source identifiers: KEGG R06899, ModelSEED rxn04708
MetaNetX MNXR110624
